ModelSEED biochemistry: EC 1.1.1 (part 13 of 21)

2397 reactions.

rxn03547 | p-cumic alcohol:NAD+ oxidoreductase | NAD + p-Cumic alcohol <=> NADH + H+ + Cuminaldehyde | EC 1.1.1.90, 1.1.1.M33; dG'0 6.9 +/- 0.3 kcal/mol (eQuilibrator); KEGG R05232; MetaCyc RXN-662; also called p-cumic alcohol dehydrogenase
rxn03594 | 4-Methylbenzyl alcohol:NAD+ oxidoreductase | NAD + 4-Tolylcarbinol <=> NADH + H+ + p-Tolualdehyde | EC 1.1.1.90; dG'0 6.9 +/- 0.3 kcal/mol (eQuilibrator); KEGG R05282; MetaCyc RXN-8581; BiGG 4MBZALDH; also called Benzyl alcohol dehydrogenase
rxn03649 | R05347 | NAD + 3-methylbenzylalcohol <=> NADH + H+ + m-Tolualdehyde | EC 1.1.1.90; dG'0 6.9 +/- 0.3 kcal/mol (eQuilibrator); KEGG R05347; MetaCyc RXN-8580; BiGG 3MBZALDH; also called Benzyl alcohol dehydrogenase
rxn03650 | R05348 | NAD + 2-Methylbenzyl alcohol <=> NADH + H+ + o-Tolualdehyde | EC 1.1.1.90; dG'0 6.9 +/- 0.3 kcal/mol (eQuilibrator); KEGG R05348
rxn19186 | aryl-alcohol dehydrogenase | NAD + Aryl-Alcohol <=> NADH + H+ + Aryl-Aldehyde | EC 1.1.1.90; MetaCyc ARYL-ALCOHOL-DEHYDROGENASE-RXN; also called aryl-alcohol:NAD+ oxidoreductase; benzyl alcohol dehydrogenase; coniferyl alcohol dehydrogenase; p-hydroxybenzyl alcohol dehydrogenase; not balanced as written (MI:C:1/H:2)
rxn25928 | 3-chlorobenzyl alcohol dehydrogenase | NAD + 3-chlorobenzyl alcohol <=> NADH + H+ + 3-chlorobenzaldehyde | EC 1.1.1.90; dG'0 6.9 +/- 0.3 kcal/mol (eQuilibrator); MetaCyc RXN-9909
rxn06008 | Aromatic alcohol:NADP+ oxidoreductase | NADP + Aromatic alcohol <=> NADPH + H+ + Aromatic aldehyde | EC 1.1.1.91; KEGG R01488; also called Aromatic alcohol:NAD+ oxidoreductase; not balanced as written (CPDFORMERROR)
rxn19185 | NADPH-linked benzaldehyde reductase | NADP + Aryl-Alcohol <=> NADPH + H+ + Aryl-Aldehyde | EC 1.1.1.91; MetaCyc ARYL-ALCOHOL-DEHYDROGENASE-NADP+-RXN; also called aryl alcohol dehydrogenase (nicotinamide adenine dinucleotide phosphate); aryl-alcohol dehydrogenase (NADP); aryl-alcohol dehydrogenase (NADP+); aryl-alcohol:NADP+ oxidoreductase; not balanced as written (MI:C:1/H:2)
rxn26123 | RXN0-5141.c | NADPH + H+ + 4-nitrobenzaldehyde <=> NADP + 4-nitrobenzyl alcohol | EC 1.1.1.91; dG'0 -6.9 +/- 0.3 kcal/mol (eQuilibrator); MetaCyc RXN0-5141; Rhea 63496, 63497, 63498, 63499
rxn41192 | unnamed reaction | NADP + Aromatic-Primary-Alcohols <=> NADPH + H+ + Aryl-Aldehyde | EC 1.1.1.91; MetaCyc ARYL-ALCOHOL-DEHYDROGENASE-NADP+-RXN
rxn01283 | D-Glycerate:NAD+ oxidoreductase (carboxylating) | NADH + 2 H+ + Oxaloglycolate => NAD + CO2 + Glycerate | EC 1.1.1.92; KEGG R01749; MetaCyc 1.1.1.92-RXN; also called D-glycerate:NAD(P)+ oxidoreductase (carboxylating); oxaloglycolate reductase (decarboxylating)
rxn01284 | D-Glycerate:NADP+ oxidoreductase (carboxylating) | NADPH + 2 H+ + Oxaloglycolate => NADP + CO2 + Glycerate | EC 1.1.1.92; KEGG R01750; MetaCyc 1.1.1.92-RXN; also called D-glycerate:NAD(P)+ oxidoreductase (carboxylating); oxaloglycolate reductase (decarboxylating)
rxn16893 | oxaloglycolate reductase (decarboxylating) | CO2 + Glycerate + NAD-P-OR-NOP <=> 2 H+ + Oxaloglycolate + NADH-P-OR-NOP | EC 1.1.1.92; MetaCyc 1.1.1.92-RXN; also called D-glycerate:NAD(P)+ oxidoreductase (carboxylating)
rxn01847 | meso-tartaric acid:NAD+ oxidoreductase | NAD + meso-Tartrate <=> NADH + H+ + Oxaloglycolate | EC 1.1.1.93; dG'0 8.1 +/- 0.0 kcal/mol (openTECR); KEGG R02545; MetaCyc RXN-8643; BiGG TARTRDH2
rxn04143 | R06180 | NAD + Tartrate <=> NADH + H+ + Oxaloglycolate | EC 1.1.1.93; dG'0 8.1 +/- 0.0 kcal/mol (openTECR); KEGG R06180; MetaCyc TARTRATE-DEHYDROGENASE-RXN; BiGG TARTRDH; also called mesotartrate dehydrogenase; tartrate dehydrogenase; tartrate:NAD+ oxidoreductase
rxn00612 | sn-Glycerol-3-phosphate:NADP+ 2-oxidoreductase | NADP + Glycerol-3-phosphate <=> NADPH + H+ + Glycerone-phosphate | EC 1.1.1.94; dG'0 5.5 +/- 1.5 kcal/mol (dGPredictor); KEGG R00844; MetaCyc GLYC3PDEHYDROGBIOSYN-RXN; BiGG G3PD2; Rhea 11096, 11097, 11098, 11099; also called Glycerol-3-phosphate dehydrogenase (NAD(P)+)-(NADP); L-glycerol-3-phosphate:NAD(P) oxidoreductase; NAD(P)H-dependent dihydroxyacetone-phosphate reductase; glycerol 3-phosphate dehydrogenase (NADP)
rxn19848 | glycerol phosphate dehydrogenase (nicotinamide adenine dinucleotide (phosphate)) | Glycerol-3-phosphate + NAD-P-OR-NOP <=> H+ + Glycerone-phosphate + NADH-P-OR-NOP | EC 1.1.1.94; MetaCyc GLYC3PDEHYDROGBIOSYN-RXN; also called L-glycerol-3-phosphate:NAD(P) oxidoreductase; NAD(P)H-dependent dihydroxyacetone-phosphate reductase; glycerol 3-phosphate dehydrogenase (NADP); glycerol-3-phosphate dehydrogenase [NAD(P)+]
rxn27897 | NAD(P)H-dependent dihydroxyacetone-phosphate reductase | Glycerol-3-phosphate + NAD-P-OR-NOP <=> H+ + Glycerone-phosphate + NADH-P-OR-NOP | EC 1.1.1.94; MetaCyc GLYC3PDEHYDROGBIOSYN-RXN; also called L-glycerol-3-phosphate:NAD(P) oxidoreductase; glycerol 3-phosphate dehydrogenase (NADP); glycerol phosphate dehydrogenase (nicotinamide adenine dinucleotide (phosphate)); glycerol-3-phosphate dehydrogenase [NAD(P)+]; obsolete duplicate of rxn19848
rxn27898 | NAD(P)H-dependent dihydroxyacetone-phosphate reductase | NADP + Glycerol-3-phosphate <=> NADPH + H+ + Glycerone-phosphate | EC 1.1.1.94; dG'0 5.5 +/- 1.5 kcal/mol (dGPredictor); KEGG R00844; MetaCyc GLYC3PDEHYDROGBIOSYN-RXN; BiGG G3PD2; Rhea 11096, 11097, 11098, 11099; also called Glycerol-3-phosphate dehydrogenase (NAD(P)+)-(NADP); L-glycerol-3-phosphate:NAD(P) oxidoreductase; glycerol 3-phosphate dehydrogenase (NADP); glycerol phosphate dehydrogenase (nicotinamide adenine dinucleotide (phosphate)); obsolete duplicate of rxn00612, rxn31786
rxn31786 | Glycerol-3-phosphate dehydrogenase (NAD(P)+)-(NADP) | NADP + Glycerol-3-phosphate <=> NADPH + H+ + Glycerone-phosphate | EC 1.1.1.94; dG'0 5.5 +/- 1.5 kcal/mol (dGPredictor); KEGG R00844; MetaCyc GLYC3PDEHYDROGBIOSYN-RXN; BiGG G3PD2; Rhea 11096, 11097, 11098, 11099; also called L-glycerol-3-phosphate:NAD(P) oxidoreductase; NAD(P)H-dependent dihydroxyacetone-phosphate reductase; glycerol 3-phosphate dehydrogenase (NADP); glycerol phosphate dehydrogenase (nicotinamide adenine dinucleotide (phosphate)); obsolete duplicate of rxn00612, rxn27898
rxn01101 | 3-Phospho-D-glycerate:NAD+ 2-oxidoreductase | NAD + 3-Phosphoglycerate <=> NADH + H+ + 3-Phosphonooxypyruvate | EC 1.1.1.95; dG'0 7.7 +/- 1.3 kcal/mol (openTECR); KEGG R01513; MetaCyc PGLYCDEHYDROG-RXN; BiGG PGCD, PGCDr, SER3, SER33; Rhea 12641, 12642, 12643, 12644; also called 3-Phosphoglycerate:NAD+ 2-oxidoreductase; 3-phosphoglycerate dehydrogenase; 3-phosphoglycerate:NAD+ 2-oxidoreductase; 3-phosphoglyceric acid dehydrogenase
rxn11732 | R08198 | NAD + 2-Hydroxyglutarate <=> NADH + 2-Oxoglutarate + H+ | EC 1.1.1.95; dG'0 6.5 +/- 0.1 kcal/mol (openTECR); KEGG R08198; Rhea 13449, 13450, 13451, 13452
rxn15726 | R08198 | NAD + (R)-2-Hydroxyglutarate <=> NADH + 2-Oxoglutarate + H+ | EC 1.1.1.95, 1.1.99.2; dG'0 6.5 +/- 0.1 kcal/mol (openTECR); KEGG R08198; MetaCyc KETOGLUTREDUCT-RXN; Rhea 49612, 49613, 49614, 49615
rxn20523 | 3-phosphoglyceric acid dehydrogenase | NAD + 3-Phosphoglycerate <=> NADH + H+ + 3-Phosphonooxypyruvate | EC 1.1.1.95; dG'0 7.7 +/- 1.3 kcal/mol (openTECR); KEGG R01513; MetaCyc PGLYCDEHYDROG-RXN; BiGG PGCD, PGCDr, SER3, SER33; Rhea 12641, 12642, 12643, 12644; also called 3-Phospho-D-glycerate:NAD+ 2-oxidoreductase; 3-Phosphoglycerate:NAD+ 2-oxidoreductase; 3-phospho-D-glycerate:NAD+ 2-oxidoreductase; 3-phosphoglycerate dehydrogenase; obsolete duplicate of rxn01101, rxn28059, rxn31801
rxn28059 | Phosphoglycerate dehydrogenase | NAD + 3-Phosphoglycerate <=> NADH + H+ + 3-Phosphonooxypyruvate | EC 1.1.1.95; dG'0 7.7 +/- 1.3 kcal/mol (openTECR); KEGG R01513; MetaCyc PGLYCDEHYDROG-RXN; BiGG PGCD, PGCDr, SER3, SER33; Rhea 12641, 12642, 12643, 12644; also called 3-Phospho-D-glycerate:NAD+ 2-oxidoreductase; 3-Phosphoglycerate:NAD+ 2-oxidoreductase; 3-phospho-D-glycerate:NAD+ 2-oxidoreductase; 3-phosphoglycerate dehydrogenase; obsolete duplicate of rxn01101, rxn20523, rxn31801
rxn31801 | Phosphoglycerate dehydrogenase | NAD + 3-Phosphoglycerate <=> NADH + H+ + 3-Phosphonooxypyruvate | EC 1.1.1.95; dG'0 7.7 +/- 1.3 kcal/mol (openTECR); KEGG R01513; MetaCyc PGLYCDEHYDROG-RXN; BiGG PGCD, PGCDr, SER3, SER33; Rhea 12641, 12642, 12643, 12644; also called 3-Phospho-D-glycerate:NAD+ 2-oxidoreductase; 3-Phosphoglycerate:NAD+ 2-oxidoreductase; 3-phospho-D-glycerate:NAD+ 2-oxidoreductase; 3-phosphoglycerate dehydrogenase; obsolete duplicate of rxn01101, rxn20523, rxn28059
rxn02459 | 3-(3,5-Diiodo-4-hydroxyphenyl)lactate:NAD+ oxidoreductase | NAD + 3-(3,5-Diiodo-4-hydroxyphenyl)lactate <=> NADH + H+ + 3,5-Diiodo-4-hydroxyphenylpyruvate | EC 1.1.1.96; dG'0 8.3 +/- 0.0 kcal/mol (openTECR); KEGG R03431; MetaCyc DIIODOPHENYLPYRUVATE-REDUCTASE-RXN; Rhea 20293, 20294, 20295, 20296; also called 2-oxo acid reductase; KAR; aromatic alpha-keto acid; diiodophenylpyruvate reductase
rxn02887 | 3-Hydroxybenzyl-alcohol:NADP+ oxidoreductase | NADP + 3-Hydroxybenzyl alcohol <=> NADPH + H+ + 3-Hydroxybenzaldehyde | EC 1.1.1.97; dG'0 1.0 +/- 0.0 kcal/mol (openTECR); KEGG R04136; MetaCyc 1.1.1.97-RXN; Rhea 22340, 22341, 22342, 22343; also called 3-hydroxybenzyl-alcohol dehydrogenase; m-hydroxybenzyl alcohol (NADP) dehydrogenase; m-hydroxybenzyl alcohol dehydrogenase; m-hydroxybenzylalcohol dehydrogenase
rxn02163 | (R)-2-Hydroxystearate:NAD+ oxidoreductase | NAD + (R)-2-Hydroxystearate <=> NADH + H+ + 2-Oxostearate | EC 1.1.1.98; dG'0 6.4 +/- 0.3 kcal/mol (eQuilibrator); KEGG R03021; MetaCyc 1.1.1.98-RXN; Rhea 15949, 15950, 15951, 15952; also called (R)-2-hydroxy-fatty-acid dehydrogenase; 2-hydroxy fatty acid oxidase; D-2-hydroxy fatty acid dehydrogenase
rxn02164 | (S)-2-Hydroxystearate:NAD+ oxidoreductase | NAD + (S)-2-Hydroxystearate <=> NADH + H+ + 2-Oxostearate | EC 1.1.1.99; dG'0 6.4 +/- 0.3 kcal/mol (eQuilibrator); KEGG R03022; MetaCyc 1.1.1.99-RXN; Rhea 11384, 11385, 11386, 11387; also called (S)-2-hydroxy-fatty-acid dehydrogenase; 2-hydroxy fatty acid oxidase; L-2-hydroxy fatty acid dehydrogenase; dehydrogenase, L-2-hydroxy fatty acid
rxn05336 | (3R)-3-Hydroxypalmitoyl-[acyl-carrier-protein]:NADP+ oxidoreductase | NADP + 2 H+ + R-3-hydroxypalmitoyl-acyl-carrierprotein- <=> NADPH + 3-oxohexadecanoyl-acp | EC 1.1.1.100, 2.3.1.85, 2.3.1.86; KEGG R04543; BiGG 3OAR160, HHDR7; also called 3-oxoacyl-[acyl-carrier protein] reductase, 3-ketoacyl-acyl carrier protein reductase; 3-oxoacyl-[acyl-carrier-protein] reductase (n-C16:0); 3oxoacyl-acp reductase (c16:0); not balanced as written (CI:-3)
rxn05337 | (3R)-3-Hydroxyhexanoyl-[acyl-carrier-protein]:NADP+ oxidoreductase | NADP + D-3-Hydroxyhexanoyl-[acp] <=> NADPH + 3-Oxohexanoyl-[acp] | EC 1.1.1.100, 2.3.1.85, 2.3.1.86; KEGG R04953; MetaCyc RXN-9518; BiGG 3OAR60, HHYR2; also called 3-hydroxyhexanoyl-[acyl-carrier protein] reductase; 3-oxoacyl-[acyl-carrier-protein] reductase (n-C6:0); 3oxoacyl-acp reductase (c6:0); not balanced as written (CK|CI:-1)
rxn05338 | (3R)-3-Hydroxydecanoyl-[acyl-carrier-protein]:NADP+ oxidoreductase | NADP + (R)-3-Hydroxydecanoyl-[acyl-carrier protein] <=> NADPH + H+ + 3-oxodecanoyl-acp | EC 1.1.1.100, 2.3.1.85, 2.3.1.86; KEGG R04534; MetaCyc RXN-9528; BiGG 3OAR100, HDER4, HDER4r; also called 3-oxo-decanoyl-[acyl-carrier protein] reductase; 3-oxoacyl-[acyl-carrier protein] reductase, 3-ketoacyl-acyl carrier protein reductase; 3-oxoacyl-[acyl-carrier-protein] reductase (n-C10:0); 3oxoacyl-acp reductase (c10:0)
rxn05339 | (3R)-3-Hydroxybutanoyl-[acyl-carrier protein]:NADP+ oxidoreductase | NADP + (R)-3-Hydroxybutanoyl-[acyl-carrier protein] <=> NADPH + Acetoacetyl-ACP | EC 1.1.1.100, 2.3.1.85, 2.3.1.86; KEGG R04533; BiGG HBUR1; also called 3-oxoacyl-[acyl-carrier protein] reductase, 3-ketoacyl-acyl carrier protein reductase; 3oxoacyl-acp reductase (c4:0); not balanced as written (CI:-2)
rxn05340 | (3R)-3-Hydroxydodecanoyl-[acyl-carrier-protein]:NADP+ oxidoreductase | NADP + D-3-Hydroxydodecanoyl-[acp] <=> NADPH + 3-oxododecanoyl-acp | EC 1.1.1.100, 2.3.1.85, 2.3.1.86; KEGG R04964; MetaCyc RXN-9532; BiGG 3OAR120, HDDR5; also called 3-oxo-dodecanoyl-[acyl-carrier protein] reductase; 3-oxoacyl-[acyl-carrier-protein] reductase (n-C12:0); 3oxoacyl-acp reductase (c12:0); not balanced as written (CK|CI:-1)
rxn05341 | (3R)-3-Hydroxyoctanoyl-[acyl-carrier-protein]:NADP+ oxidoreductase | NADP + (R)-3-Hydroxyoctanoyl-[acyl-carrier protein] <=> NADPH + H+ + 3-oxooctanoyl-acp | EC 1.1.1.100, 2.3.1.85, 2.3.1.86; KEGG R04536; BiGG 3OAR80, HOCR3; also called 3-oxoacyl-[acyl-carrier protein] reductase, 3-ketoacyl-acyl carrier protein reductase; 3-oxoacyl-[acyl-carrier-protein] reductase (n-C8:0); 3oxoacyl-acp reductase (c8:0)
rxn05342 | (3R)-3-Hydroxytetradecanoyl-[acyl-carrier-protein]:NADP+ oxidoreductase | NADP + HMA <=> NADPH + 3-oxotetradecanoyl-acp | EC 1.1.1.100, 2.3.1.85, 2.3.1.86; KEGG R04566; MetaCyc RXN-9536; BiGG 3OAR140, HTDR6; also called (3R)-3-Hydroxytetradecanoyl-[acyl-carrier-protein]:NADP+; 3-oxo-meristoyl-[acyl-carrier protein] reductase; 3-oxoacyl-[acyl-carrier-protein] reductase (n-C14:0); 3oxoacyl-acp reductase (c14:0); not balanced as written (CK|CI:-2)
rxn06237 | (3R)-3-Hydroxyacyl-[acyl-carrier-protein]:NADP+ oxidoreductase | NADP + (R)-3-Hydroxyacyl-[acyl-carrier protein] <=> NADPH + H+ + 3-Oxoacyl-[acyl-carrier protein] | EC 1.1.1.100; KEGG R02767; MetaCyc 3-OXOACYL-ACP-REDUCT-RXN, RXN-18471; also called (3R)-3-hydroxyacyl-[acyl-carrier protein]:NADP+ oxidoreductase; 3-ketoacyl acyl carrier protein reductase; 3-oxoacyl-[ACP]reductase; 3-oxoacyl-[acyl-carrier-protein] reductase; not balanced as written (MI:C:-12/H:-23/N:-2/O:-7/P:-1/R:1|CI:1)
rxn07577 | R07763 | NADPH + H+ + 3-Oxostearoyl-[acp] <=> NADP + 3-Hydroxystearoyl-[acp] | EC 1.1.1.100; KEGG R07763; BiGG FAS2_8_2, OAR1_8; also called 3-oxoacyl-[acyl-carrier-protein] reductase; 3oxoacyl-acp reductase (c18:0); not balanced as written (MI:C:-11/H:-21/N:-2/O:-7/P:-1|CI:2)
rxn07987 | 3-oxoacyl-[acyl-carrier-protein] reductase (n-C12:1) | NADPH + H+ + 3-oxo-cis-dodec-5-enoyl-[acyl-carrier protein] <=> NADP + (R)-3-hydroxy-cis-dodec-5-enoyl-[acyl-carrier protein] | EC 1.1.1.100; BiGG 3OAR121
rxn07989 | 3-oxoacyl-[acyl-carrier-protein] reductase (n-C14:1) | NADPH + H+ + 3-oxo-cis-myristol-7-eoyl-[acyl-carrier protein] <=> NADP + (R)-3-hydroxy-cis-myristol-7-eoyl-[acyl-carrier protein] | EC 1.1.1.100; BiGG 3OAR141
rxn07991 | 3-oxoacyl-[acyl-carrier-protein] reductase (n-C16:1) | NADPH + H+ + 3-oxo-cis-palm-9-eoyl-[acyl-carrier protein] <=> NADP + (R)-3-hydroxy-cis-palm-9-eoyl-[acyl-carrier protein] | EC 1.1.1.100; BiGG 3OAR161
rxn07992 | 3-oxoacyl-[acyl-carrier-protein] reductase (n-C18:0) | NADPH + H+ + 3-Oxooctadecanoyl-[acyl-carrier protein] <=> NADP + R-3-Hydroxyoctadecanoyl-acyl-carrierprotein- | EC 1.1.1.100; BiGG 3OAR180
rxn07993 | 3-oxoacyl-[acyl-carrier-protein] reductase (n-C18:1) | NADPH + H+ + 3-oxo-cis-vacc-11-enoyl-[acyl-carrier protein] <=> NADP + (R)-3-hydroxy-cis-vacc-11-enoyl-[acyl-carrier protein] | EC 1.1.1.100; BiGG 3OAR181; also called 3-oxoacyl-[acyl-carrier-protein] reductase ((11Z)-n-C18:1)
rxn07994 | 3-oxoacyl-[acyl-carrier-protein] reductase (n-C4:0) | NADPH + Acetoacetyl-ACP <=> NADP + (R)-3-Hydroxyacyl-[acyl-carrier protein] | EC 1.1.1.100; BiGG 3OAR40; not balanced as written (CI:2)
rxn21009 | RXN-10655.c | NADPH + 3-oxo-cis-D7-tetradecenoyl-ACPs <=> NADP + H+ + 3-hydroxy-cis-D7-tetraecenoyl-ACPs | EC 1.1.1.100; MetaCyc RXN-10655; not balanced as written (CI:2)
rxn21013 | RXN-10659.c | NADPH + 3-oxo-cis-D9-hexadecenoyl-ACPs <=> NADP + 3-hydroxy-cis-D9-hexaecenoyl-ACPs | EC 1.1.1.100; MetaCyc RXN-10659; not balanced as written (CI:1)
rxn21857 | 3-oxo-glutaryl-[acp] methyl ester reductase | NADPH + H+ + 3-Ketoglutaryl-ACP-methyl-ester <=> NADP + 3-Hydroxyglutaryl-ACP-methyl-ester | EC 1.1.1.100; MetaCyc RXN-11476
rxn21861 | 3-oxo-pimeloyl-[acp] methyl ester reductase | NADPH + H+ + 3-Ketopimeloyl-ACP-methyl-esters <=> NADP + 3-hydroxypimeloyl-ACP-methyl-esters | EC 1.1.1.100; MetaCyc RXN-11480
rxn23280 | RXN-12968.c | H+ + 3-oxo-dihomo gamma linolenoyl-[acp] + NADH-P-OR-NOP <=> 3-hydroxy-dihomo gamma linolenoyl [acp] + NAD-P-OR-NOP | EC 1.1.1.100; MetaCyc RXN-12968
rxn23297 | RXN-12994.c | H+ + 3-oxo-eicosatrienoyl [acp] + NADH-P-OR-NOP <=> 3-hydroxy-eicosatrienoyl [acp] + NAD-P-OR-NOP | EC 1.1.1.100; MetaCyc RXN-12994; not balanced as written (CPDFORMERROR)
rxn23310 | RXN-13008.c | NADPH + H+ + 3-OXO-EICOSAPENTAENOYL-ACP <=> NADP + 3-HYDROXY-DOCOSAPENTAENOYL-ACP | EC 1.1.1.100; MetaCyc RXN-13008
rxn25637 | acetoacetyl-[acyl-carrier protein] reductase | NADPH + H+ + Acetoacetyl-ACP <=> NADP + Beta-3-hydroxybutyryl-ACPs | EC 1.1.1.100; MetaCyc RXN-9514
rxn25641 | 3-oxo-octanoyl-[acyl-carrier protein] reductase | NADP + 3-Hydroxy-octanoyl-ACPs <=> NADPH + H+ + 3-oxooctanoyl-acp | EC 1.1.1.100; MetaCyc RXN-9524
rxn25649 | 3-oxo-palmitoyl-[acyl-carrier protein] reductase | NADP + R-3-Hydroxypalmitoyl-ACPs <=> NADPH + H+ + 3-oxohexadecanoyl-acp | EC 1.1.1.100; MetaCyc RXN-9540
rxn25657 | 3-oxo-petroslinoyl-[acyl-carrier protein] reductase | NADP + R-3-hydroxypetroselinoyl-ACPs <=> NADPH + 3-oxo-petroselinoyl-ACPs | EC 1.1.1.100; MetaCyc RXN-9552; not balanced as written (CI:-1)
rxn25661 | 3-oxo-cis-vaccenoyl-[acyl-carrier protein] reductase | NADP + R-3-hydroxy-cis-vaccenoyl-ACPs <=> NADPH + H+ + 3-oxo-cis-vaccenoyl-ACPs | EC 1.1.1.100; MetaCyc 3-OXOACYL-ACP-REDUCT-RXN, RXN-9556
rxn25718 | 3-oxo-stearoyl-[acyl-carrier protein] reductase | NADP + R-3-hydroxystearoyl-ACPs <=> NADPH + H+ + 3-Oxostearoyl-[acp] | EC 1.1.1.100; MetaCyc 3-OXOACYL-ACP-REDUCT-RXN, RXN-9633
rxn26006 | RXN0-2142.c | NADPH + a 3-oxo-cis-delta5-dodecenoyl-[acp] <=> NADP + a 3-hydroxy cis delta5-dodecenoyl-[acp] | EC 1.1.1.100; MetaCyc RXN0-2142; not balanced as written (CI:1)
rxn26535 | cis,cis-delta13,31-3-oxo-C50:2-[acyl-carrier protein] reductase | NADPH + H+ + a cis,cis-delta13,31-3-oxo-C50:2-[acp] <=> NADP + a cis,cis-delta13,31-3-hydroxyC50:2-[acp] | EC 1.1.1.100; MetaCyc RXN1G-1050
rxn26536 | cis-delta19-3-oxo-C38:1-[acyl-carrier protein] reductase | NADPH + H+ + a cis-delta19-3-oxo-C38:1-[acp] <=> NADP + a cis-delta19-3-hydroxyC38:1-[acp] | EC 1.1.1.100; MetaCyc RXN1G-1053
rxn26552 | cis,cis-delta15,33-3-oxo-C52:2-[acyl-carrier protein] reductase | NADPH + H+ + a cis,cis-delta15,33-3-oxo-C52:2-[acp] <=> NADP + a cis,cis-delta15,33-3-hydroxyC52:2-[acp] | EC 1.1.1.100; MetaCyc RXN1G-1247
rxn26570 | 3-oxobehenoyl-[acyl-carrier protein] reductase | NADPH + H+ + 3-oxo-behenoyl-ACPs <=> NADP + R-3-hydroxybehenoyl-ACPs | EC 1.1.1.100; MetaCyc RXN1G-157, RXN1G-469; also called 3-oxo-behenoyl-[acyl-carrier protein] reductase
rxn26571 | cis-delta11-3-oxo-C30:1-[acyl-carrier protein] reductase | NADPH + H+ + a cis-delta11-3-oxo-C30:1-[acp] <=> NADP + a cis-delta11-3-hydroxyC30:1-[acp] | EC 1.1.1.100; MetaCyc RXN1G-163
rxn26580 | cis,cis-delta5,23-3-oxo-C42:2-[acyl-carrier protein] reductase | NADPH + H+ + a cis,cis-delta5,23-3-oxo-C42:2-[acp] <=> NADP + a cis,cis-delta5,23-3-hydroxyC42:2-[acp] | EC 1.1.1.100; MetaCyc RXN1G-182
rxn26581 | cis,cis-delta17,35-3-oxo-C54:2-[acyl-carrier protein] reductase | NADPH + H+ + a cis,cis-delta17,35-3-oxo-C54:2-[acp] <=> NADP + a cis,cis-delta17,35-3-hydroxyC54:2-[acp] | EC 1.1.1.100; MetaCyc RXN1G-184
rxn26588 | cis,cis-delta13,25-3-oxo-C44:2-[acyl-carrier protein] reductase | NADPH + H+ + a cis,cis-delta13,25-3-oxo-C44:2-[acp] <=> NADP + a cis,cis-delta13,25-3-hydroxyC44:2-[acp] | EC 1.1.1.100; MetaCyc RXN1G-203
rxn26594 | cis-delta9-3-oxo-C28:1-[acyl-carrier protein] reductase | NADPH + H+ + a cis-delta9-3-oxo-C28:1-[acp] <=> NADP + a cis-delta9-3-hydroxyC28:1-[acp] | EC 1.1.1.100; MetaCyc RXN1G-240
rxn26596 | cis,cis-delta9,21-3-oxo-C40:2-[acyl-carrier protein] reductase | NADPH + H+ + a cis,cis-delta9,21-3-oxo-C40:2-[acp] <=> NADP + a cis,cis-delta9,21-3-hydroxyC40:2-[acp] | EC 1.1.1.100; MetaCyc RXN1G-252
rxn26600 | cis-delta13-3-oxo-C32:1-[acyl-carrier protein] reductase | NADPH + H+ + a cis-delta13-3-oxo-C32:1-[acp] <=> NADP + a cis-delta13-3-hydroxyC32:1-[acp] | EC 1.1.1.100; MetaCyc RXN1G-260
rxn26601 | cis,cis-delta7,19-3-oxo-C38:2-[acyl-carrier protein] reductase | NADPH + H+ + a cis,cis-delta7,19-3-oxo-C38:2-[acp] <=> NADP + a cis,cis-delta7,19-3-hydroxyC38:2-[acp] | EC 1.1.1.100; MetaCyc RXN1G-262
rxn26607 | cis-delta21-3-oxo-C40:1-[acyl-carrier protein] reductase | NADPH + H+ + a cis-delta21-3-oxo-C40:1-[acp] <=> NADP + a cis-delta21-3-hydroxyC40:1-[acp] | EC 1.1.1.100; MetaCyc RXN1G-287
rxn26632 | cis-delta15-3-oxo-C34:1-[acyl-carrier protein] reductase | NADPH + H+ + a cis-delta15-3-oxo-C34:1-[acp] <=> NADP + a cis-delta15-3-hydroxyC34:1-[acp] | EC 1.1.1.100; MetaCyc RXN1G-358
rxn26635 | cis-delta7-3-oxo-C26:1-[acyl-carrier protein] reductase | NADPH + H+ + a cis-delta7-3-oxo-C26:1-[acp] <=> NADP + a cis-delta7-3-hydroxyC26:1-[acp] | EC 1.1.1.100; MetaCyc RXN1G-364
rxn26643 | cis,cis-delta7,25-3-oxo-C44:2-[acyl-carrier protein] reductase | NADPH + H+ + a cis,cis-delta7,25-3-oxo-C44:2-[acp] <=> NADP + a cis,cis-delta7,25-3-hydroxyC44:2-[acp] | EC 1.1.1.100; MetaCyc RXN1G-384
rxn26647 | cis,cis-delta5,17-3-oxo-C36:2-[acyl-carrier protein] reductase | NADPH + H+ + a cis,cis-delta5,17-3-oxo-C36:2-[acp] <=> NADP + a cis,cis-delta5,17-3-hydroxyC36:2[acp] | EC 1.1.1.100; MetaCyc RXN1G-408
rxn26648 | cis,cis-delta19,37-3-oxo-C56:2-[acyl-carrier protein] reductase | NADPH + H+ + a cis,cis-delta19,37-3-oxo-C56:2-[acp] <=> NADP + a cis,cis-delta19,37-3-hydroxy-C56:2-[acp] | EC 1.1.1.100; MetaCyc RXN1G-409
rxn26668 | cis,cis-delta15,27-3-oxo-C46:2-[acyl-carrier protein] reductase | NADPH + H+ + a cis,cis-delta15,27-3-oxo-C46:2-[acp] <=> NADP + a cis,cis-delta15,27-3-hydroxyC46:2-[acp] | EC 1.1.1.100; MetaCyc RXN1G-481
rxn26685 | cis,cis-delta9,27-3-oxo-C46:2-[acyl-carrier protein] reductase | NADPH + H+ + a cis,cis-delta9,27-3-oxo-C46:2-[acp] <=> NADP + a cis,cis-delta9,27-3-hydroxyC46:2-[acp] | EC 1.1.1.100; MetaCyc RXN1G-613
rxn26686 | cis,cis-delta21,39-3-oxo-C58:2-[acyl-carrier protein] reductase | NADPH + H+ + a cis,cis-delta21,39-3-oxo-C58:2-[acp] <=> NADP + a cis,cis-delta21,39-3-hydroxyC58:2-[acp] | EC 1.1.1.100; MetaCyc RXN1G-617
rxn26687 | cis,cis-delta11,23-3-oxo-C42:2-[acyl-carrier protein] reductase | NADPH + H+ + a cis,cis-delta11,23-3-oxo-C42:2-[acp] <=> NADP + a cis,cis-delta11,23-3-hydroxyC42:2-[acp] | EC 1.1.1.100; MetaCyc RXN1G-637
rxn26695 | cis,cis-delta17,29-3-oxo-C48:2-[acyl-carrier protein] reductase | NADPH + H+ + a cis,cis-delta17,29-3-oxo-C48:2-[acp] <=> NADP + a cis,cis-delta17,29-3-hydroxyC48:2-[acp] | EC 1.1.1.100; MetaCyc RXN1G-717
rxn26696 | cis-delta5-3-oxo-C24:1-[acyl-carrier protein] reductase | NADPH + H+ + a cis-delta5-3-oxo-C24:1-[acp] <=> NADP + a cis-delta5-3-hydroxyC24:1-[acp] | EC 1.1.1.100; MetaCyc RXN1G-72
rxn26707 | cis,cis-delta11,29-3-oxo-C48:2-[acyl-carrier protein] reductase | NADPH + H+ + a cis,cis-delta11,29-3-oxo-C48:2-[acp] <=> NADP + a cis,cis-delta11,29-3-hydroxyC48:2-[acp] | EC 1.1.1.100; MetaCyc RXN1G-853
rxn26711 | cis-delta17-3-oxo-C36:1-[acyl-carrier protein] reductase | NADPH + H+ + a cis-delta17-3-oxo-C36:1-[acp] <=> NADP + a cis-delta17-3-hydroxyC36:1-[acp] | EC 1.1.1.100, 1.1.1.M9; MetaCyc RXN1G-881
rxn26723 | cis,cis-delta19,31-3-oxo-C50:2-[acyl-carrier protein] reductase | NADPH + H+ + a cis,cis-delta19,31-3-oxo-C50:2-[acp] <=> NADP + a cis,cis-delta19,31-3-hydroxyC50:2-[acp] | EC 1.1.1.100; MetaCyc RXN1G-951
rxn27544 | 3-OXOACYL-ACP-REDUCT-RXN.d | NADP + (R)-3-Hydroxyacyl-[acyl-carrier protein] <=> NADPH + H+ + 3-Oxoacyl-[acyl-carrier protein] | EC 1.1.1.100; KEGG R02767; MetaCyc 3-OXOACYL-ACP-REDUCT-RXN, RXN-18471; also called (3R)-3-Hydroxyacyl-[acyl-carrier-protein]:NADP+ oxidoreductase; (3R)-3-hydroxyacyl-[acyl-carrier protein]:NADP+ oxidoreductase; (3R)-3-hydroxyacyl-[acyl-carrier-protein]:NADP+ oxidoreductase; 3-ketoacyl acyl carrier protein reductase; not balanced as written (MI:C:-12/H:-23/N:-2/O:-7/P:-1/R:1|CI:1); obsolete duplicate of rxn06237, rxn37959, rxn37962
rxn28224 | RXN-13443.c | H+ + NADH-P-OR-NOP + 3-oxo-docosapentaenoyl-CoA <=> NAD-P-OR-NOP + 3-hydroxy-docosapentaenoyl-CoA | EC 1.1.1.100; MetaCyc RXN-13443
rxn30175 | Mitochondrial 3-oxoacyl-[acyl-carrier-protein] reductase | NADPH + H+ + 3-Oxostearoyl-[acp] <=> NADP + 3-Hydroxystearoyl-[acp] | EC 1.1.1.100; KEGG R07763; BiGG FAS2_8_2, OAR1_8; also called 3-oxoacyl-[acyl-carrier-protein] reductase; 3oxoacyl-acp reductase (c18:0); not balanced as written (MI:C:-11/H:-21/N:-2/O:-7/P:-1|CI:2); obsolete duplicate of rxn07577
rxn31254 | 3-oxoacyl-[acyl-carrier protein] reductase, chloroplast / 3-ketoacyl-acyl carrier protein reductase | NADP + (R)-3-Hydroxybutanoyl-[acyl-carrier protein] <=> NADPH + Acetoacetyl-ACP | EC 1.1.1.100, 2.3.1.85, 2.3.1.86; KEGG R04533; BiGG HBUR1; also called (3R)-3-Hydroxybutanoyl-[acyl-carrier protein]:NADP+ oxidoreductase; 3-oxoacyl-[acyl-carrier protein] reductase, 3-ketoacyl-acyl carrier protein reductase; 3oxoacyl-acp reductase (c4:0); not balanced as written (CI:-2); obsolete duplicate of rxn05339
rxn31255 | 3-oxoacyl-[acyl-carrier protein] reductase, chloroplast / 3-ketoacyl-acyl carrier protein reductase | NADP + (R)-3-Hydroxydecanoyl-[acyl-carrier protein] <=> NADPH + H+ + 3-oxodecanoyl-acp | EC 1.1.1.100, 2.3.1.85, 2.3.1.86; KEGG R04534; MetaCyc RXN-9528; BiGG 3OAR100, HDER4, HDER4r; also called (3R)-3-Hydroxydecanoyl-[acyl-carrier-protein]:NADP+ oxidoreductase; 3-oxo-decanoyl-[acyl-carrier protein] reductase; 3-oxoacyl-[acyl-carrier protein] reductase, 3-ketoacyl-acyl carrier protein reductase; 3-oxoacyl-[acyl-carrier-protein] reductase (n-C10:0); obsolete duplicate of rxn05338
rxn31256 | 3-oxoacyl-[acyl-carrier protein] reductase, chloroplast / 3-ketoacyl-acyl carrier protein reductase | NADP + (R)-3-Hydroxyoctanoyl-[acyl-carrier protein] <=> NADPH + H+ + 3-oxooctanoyl-acp | EC 1.1.1.100, 2.3.1.85, 2.3.1.86; KEGG R04536; BiGG 3OAR80, HOCR3; also called (3R)-3-Hydroxyoctanoyl-[acyl-carrier-protein]:NADP+ oxidoreductase; 3-oxoacyl-[acyl-carrier protein] reductase, 3-ketoacyl-acyl carrier protein reductase; 3-oxoacyl-[acyl-carrier-protein] reductase (n-C8:0); 3oxoacyl-acp reductase (c8:0); obsolete duplicate of rxn05341
rxn31257 | 3-oxoacyl-[acyl-carrier protein] reductase, chloroplast / 3-ketoacyl-acyl carrier protein reductase | NADP + 2 H+ + R-3-hydroxypalmitoyl-acyl-carrierprotein- <=> NADPH + 3-oxohexadecanoyl-acp | EC 1.1.1.100, 2.3.1.85, 2.3.1.86; KEGG R04543; BiGG 3OAR160, HHDR7; also called (3R)-3-Hydroxypalmitoyl-[acyl-carrier-protein]:NADP+ oxidoreductase; 3-oxoacyl-[acyl-carrier protein] reductase, 3-ketoacyl-acyl carrier protein reductase; 3-oxoacyl-[acyl-carrier-protein] reductase (n-C16:0); 3oxoacyl-acp reductase (c16:0); not balanced as written (CI:-3); obsolete duplicate of rxn05336
rxn31258 | 3-oxo-meristoyl-[acyl-carrier protein] reductase | NADP + HMA <=> NADPH + 3-oxotetradecanoyl-acp | EC 1.1.1.100, 2.3.1.85, 2.3.1.86; KEGG R04566; MetaCyc RXN-9536; BiGG 3OAR140, HTDR6; also called (3R)-3-Hydroxytetradecanoyl-[acyl-carrier-protein]:NADP+; (3R)-3-Hydroxytetradecanoyl-[acyl-carrier-protein]:NADP+ oxidoreductase; 3-oxoacyl-[acyl-carrier-protein] reductase (n-C14:0); 3oxoacyl-acp reductase (c14:0); not balanced as written (CI:-2); obsolete duplicate of rxn05342, rxn38491, rxn38492
rxn31269 | 3-hydroxyhexanoyl-[acyl-carrier protein] reductase | NADP + D-3-Hydroxyhexanoyl-[acp] <=> NADPH + 3-Oxohexanoyl-[acp] | EC 1.1.1.100, 2.3.1.85, 2.3.1.86; KEGG R04953; MetaCyc RXN-9518; BiGG 3OAR60, HHYR2; also called (3R)-3-Hydroxyhexanoyl-[acyl-carrier-protein]:NADP+ oxidoreductase; 3-oxoacyl-[acyl-carrier-protein] reductase (n-C6:0); 3oxoacyl-acp reductase (c6:0); not balanced as written (CI:-1); obsolete duplicate of rxn05337, rxn38483, rxn38484
rxn31274 | 3-oxo-dodecanoyl-[acyl-carrier protein] reductase | NADP + D-3-Hydroxydodecanoyl-[acp] <=> NADPH + 3-oxododecanoyl-acp | EC 1.1.1.100, 2.3.1.85, 2.3.1.86; KEGG R04964; MetaCyc RXN-9532; BiGG 3OAR120, HDDR5; also called (3R)-3-Hydroxydodecanoyl-[acyl-carrier-protein]:NADP+ oxidoreductase; 3-oxoacyl-[acyl-carrier-protein] reductase (n-C12:0); 3oxoacyl-acp reductase (c12:0); not balanced as written (CI:-1); obsolete duplicate of rxn05340, rxn38488, rxn38489
rxn34700 | 3-oxoacyl-[acyl-carrier-protein] reductase ((11Z)-n-C18:1) | NADPH + H+ + 3-oxo-cis-vacc-11-enoyl-[acyl-carrier protein] <=> NADP + (R)-3-hydroxy-cis-vacc-11-enoyl-[acyl-carrier protein] | EC 1.1.1.100; BiGG 3OAR181; also called 3-oxoacyl-[acyl-carrier-protein] reductase (n-C18:1); obsolete duplicate of rxn07993
rxn37627 | RXN-13443.c.plantexp.NADP_NADPH | NADPH + H+ + 3-oxo-docosapentaenoyl-CoA <=> NADP + 3-hydroxy-docosapentaenoyl-CoA | EC 1.1.1.100; dG'0 -6.4 +/- 0.3 kcal/mol (eQuilibrator); Rhea 39459, 39460, 39461, 39462
rxn37628 | RXN-13443.c.plantexp.NAD_NADH | NADH + H+ + 3-oxo-docosapentaenoyl-CoA <=> NAD + 3-hydroxy-docosapentaenoyl-CoA | EC 1.1.1.100; dG'0 -6.4 +/- 0.3 kcal/mol (eQuilibrator)
rxn37724 | RXN-12994.c.araexp.NADP_NADPH | NADPH + H+ + 3-oxo-eicosatrienoyl-CoA <=> NADP + 3-hydroxy-eicosatrienoyl-CoA | EC 1.1.1.100; dG'0 -6.3 +/- 0.3 kcal/mol (eQuilibrator); Rhea 39435, 39436, 39437, 39438
rxn37725 | RXN-12994.c.araexp.NAD_NADH | NADH + H+ + 3-oxo-eicosatrienoyl-CoA <=> NAD + 3-hydroxy-eicosatrienoyl-CoA | EC 1.1.1.100; dG'0 -6.4 +/- 0.3 kcal/mol (eQuilibrator)
rxn37957 | 3-oxo-cis-vaccenoyl-[acyl-carrier protein] reductase | NADP + R-3-hydroxy-cis-vaccenoyl-ACPs <=> NADPH + H+ + 3-oxo-cis-vaccenoyl-ACPs | EC 1.1.1.100; MetaCyc 3-OXOACYL-ACP-REDUCT-RXN, RXN-9556; obsolete duplicate of rxn25661, rxn37960, rxn37963
rxn37958 | 3-oxo-stearoyl-[acyl-carrier protein] reductase | NADP + R-3-hydroxystearoyl-ACPs <=> NADPH + H+ + 3-Oxostearoyl-[acp] | EC 1.1.1.100; MetaCyc 3-OXOACYL-ACP-REDUCT-RXN, RXN-9633; obsolete duplicate of rxn25718, rxn37961, rxn37964
rxn37959 | 3-OXOACYL-ACP-REDUCT-RXN.m | NADP + (R)-3-Hydroxyacyl-[acyl-carrier protein] <=> NADPH + H+ + 3-Oxoacyl-[acyl-carrier protein] | EC 1.1.1.100; KEGG R02767; MetaCyc 3-OXOACYL-ACP-REDUCT-RXN, RXN-18471; also called (3R)-3-Hydroxyacyl-[acyl-carrier-protein]:NADP+ oxidoreductase; (3R)-3-hydroxyacyl-[acyl-carrier protein]:NADP+ oxidoreductase; (3R)-3-hydroxyacyl-[acyl-carrier-protein]:NADP+ oxidoreductase; 3-ketoacyl acyl carrier protein reductase; not balanced as written (MI:C:-12/H:-23/N:-2/O:-7/P:-1/R:1|CI:1); obsolete duplicate of rxn06237, rxn27544, rxn37962
rxn37960 | 3-oxo-cis-vaccenoyl-[acyl-carrier protein] reductase | NADP + R-3-hydroxy-cis-vaccenoyl-ACPs <=> NADPH + H+ + 3-oxo-cis-vaccenoyl-ACPs | EC 1.1.1.100; MetaCyc 3-OXOACYL-ACP-REDUCT-RXN, RXN-9556; obsolete duplicate of rxn25661, rxn37957, rxn37963
rxn37961 | 3-oxo-stearoyl-[acyl-carrier protein] reductase | NADP + R-3-hydroxystearoyl-ACPs <=> NADPH + H+ + 3-Oxostearoyl-[acp] | EC 1.1.1.100; MetaCyc 3-OXOACYL-ACP-REDUCT-RXN, RXN-9633; obsolete duplicate of rxn25718, rxn37958, rxn37964
rxn37962 | 3-OXOACYL-ACP-REDUCT-RXN.n | NADP + (R)-3-Hydroxyacyl-[acyl-carrier protein] <=> NADPH + H+ + 3-Oxoacyl-[acyl-carrier protein] | EC 1.1.1.100; KEGG R02767; MetaCyc 3-OXOACYL-ACP-REDUCT-RXN, RXN-18471; also called (3R)-3-Hydroxyacyl-[acyl-carrier-protein]:NADP+ oxidoreductase; (3R)-3-hydroxyacyl-[acyl-carrier protein]:NADP+ oxidoreductase; (3R)-3-hydroxyacyl-[acyl-carrier-protein]:NADP+ oxidoreductase; 3-ketoacyl acyl carrier protein reductase; not balanced as written (MI:C:-12/H:-23/N:-2/O:-7/P:-1/R:1|CI:1); obsolete duplicate of rxn06237, rxn27544, rxn37959
rxn37963 | 3-oxo-cis-vaccenoyl-[acyl-carrier protein] reductase | NADP + R-3-hydroxy-cis-vaccenoyl-ACPs <=> NADPH + H+ + 3-oxo-cis-vaccenoyl-ACPs | EC 1.1.1.100; MetaCyc 3-OXOACYL-ACP-REDUCT-RXN, RXN-9556; obsolete duplicate of rxn25661, rxn37957, rxn37960
rxn37964 | 3-oxo-stearoyl-[acyl-carrier protein] reductase | NADP + R-3-hydroxystearoyl-ACPs <=> NADPH + H+ + 3-Oxostearoyl-[acp] | EC 1.1.1.100; MetaCyc 3-OXOACYL-ACP-REDUCT-RXN, RXN-9633; obsolete duplicate of rxn25718, rxn37958, rxn37961
rxn38290 | RXN-10655.d | NADPH + 3-oxo-cis-D7-tetradecenoyl-ACPs <=> NADP + H+ + 3-hydroxy-cis-D7-tetraecenoyl-ACPs | EC 1.1.1.100; MetaCyc RXN-10655; not balanced as written (CI:2); obsolete duplicate of rxn21009, rxn38291, rxn38292
rxn38291 | RXN-10655.m | NADPH + 3-oxo-cis-D7-tetradecenoyl-ACPs <=> NADP + H+ + 3-hydroxy-cis-D7-tetraecenoyl-ACPs | EC 1.1.1.100; MetaCyc RXN-10655; not balanced as written (CI:2); obsolete duplicate of rxn21009, rxn38290, rxn38292
rxn38292 | RXN-10655.n | NADPH + 3-oxo-cis-D7-tetradecenoyl-ACPs <=> NADP + H+ + 3-hydroxy-cis-D7-tetraecenoyl-ACPs | EC 1.1.1.100; MetaCyc RXN-10655; not balanced as written (CI:2); obsolete duplicate of rxn21009, rxn38290, rxn38291
rxn38295 | RXN-10659.d | NADPH + 3-oxo-cis-D9-hexadecenoyl-ACPs <=> NADP + 3-hydroxy-cis-D9-hexaecenoyl-ACPs | EC 1.1.1.100; MetaCyc RXN-10659; not balanced as written (CI:1); obsolete duplicate of rxn21013, rxn38296, rxn38297
rxn38296 | RXN-10659.m | NADPH + 3-oxo-cis-D9-hexadecenoyl-ACPs <=> NADP + 3-hydroxy-cis-D9-hexaecenoyl-ACPs | EC 1.1.1.100; MetaCyc RXN-10659; not balanced as written (CI:1); obsolete duplicate of rxn21013, rxn38295, rxn38297
rxn38297 | RXN-10659.n | NADPH + 3-oxo-cis-D9-hexadecenoyl-ACPs <=> NADP + 3-hydroxy-cis-D9-hexaecenoyl-ACPs | EC 1.1.1.100; MetaCyc RXN-10659; not balanced as written (CI:1); obsolete duplicate of rxn21013, rxn38295, rxn38296
rxn38331 | 3-oxo-glutaryl-[acp] methyl ester reductase | NADPH + H+ + 3-Ketoglutaryl-ACP-methyl-ester <=> NADP + 3-Hydroxyglutaryl-ACP-methyl-ester | EC 1.1.1.100; MetaCyc RXN-11476; obsolete duplicate of rxn21857, rxn38332, rxn38333
rxn38332 | 3-oxo-glutaryl-[acp] methyl ester reductase | NADPH + H+ + 3-Ketoglutaryl-ACP-methyl-ester <=> NADP + 3-Hydroxyglutaryl-ACP-methyl-ester | EC 1.1.1.100; MetaCyc RXN-11476; obsolete duplicate of rxn21857, rxn38331, rxn38333